Biosynthesis of eicosapentaenoic acid in Shewanella pneumatophori

Organism: Shewanella pneumatophori (NCBI taxon 314092)
Biosynthetic class: other
Locus: U73935.1
Annotation: completeness unknown, quality questionable.

Compounds
eicosapentaenoic acid: C20H30O2, 302.2246 Da; SMILES CC/C=C\C/C=C\C/C=C\C/C=C\C/C=C\CCCC(=O)O; database ids pubchem:446284

Genes, in cluster order
AAB81119.1 (661 aa, + strand): unknown
AAB81120.1 (277 aa, - strand): unknown. predicted role: biosynthetic, additional; domain order ACPS
AAB81121.1 (970 aa, + strand): unknown. predicted role: transport
AAB81122.1 (288 aa, + strand): unknown
AAB81123.1 (2756 aa, + strand): unknown. predicted role: biosynthetic; domain order PKS_KS(Trans-AT-KS) - PKS_AT - PP-binding - PP-binding - PP-binding - PP-binding - PP-binding - PP-binding - PKS_KR - PKS_DH2
AAB81124.1 (780 aa, + strand): unknown. predicted role: biosynthetic, additional; domain order PKS_AT
AAB81125.1 (2004 aa, + strand): unknown. predicted role: biosynthetic; domain order PKS_KS(Hybrid-KS) - PKS_KS(Iterative-KS)
AAB81126.1 (543 aa, + strand): unknown. predicted role: biosynthetic, additional
AAB81127.1 (525 aa, + strand): unknown. predicted role: biosynthetic, additional

References: PMID 9274025